A KEGG ortholog group

## Pathways
- Bacterial secretion system (map03070)
- Biofilm formation - Vibrio cholerae (map05111)

## Functional classification
- KEGG Orthology (KO) > Brite Hierarchies > Protein families: signaling and cellular processes > Secretion system
- Secretion system > Type II secretion system > General secretion pathway protein

The ortholog described above: general secretion pathway protein J
KEGG ortholog K02459
Symbol: gspJ

## Genes in model organisms
- Escherichia coli K-12 MG1655: gspJ
- Pseudomonas aeruginosa PAO1: PA0677, PA2672, xcpW

## Cross-references
- COG: COG2165
- TC: 3.A.15

## References
- Reeves PJ et al. Molecular cloning and characterization of 13 out genes from Erwinia carotovora subspecies carotovora: genes encoding members of a general secretion pathway (GSP) widespread in gram-negative bacteria. Mol Microbiol 8:443-56 (1993) PMID:8326859
